MNXR156128: Delta-3(Z)-Delta-2(E)-enoyl-CoA isomerase (6:1(3Z))

Reaction: (3Z)-hexenoyl-CoA = (2E)-hexenoyl-CoA
Not balanced or not checked.
Compounds:
- (3Z)-hexenoyl-CoA (MNXM1093210; biggM:hx3coa)
- (2E)-hexenoyl-CoA (MNXM1104717; chebi:62077), C27H40N7O17P3S, charge -4, SMILES CCC/C=C/C(=O)SCCNC(=O)CCNC(=O)[C@H](O)C(C)(C)COP(=O)([O-])OP(=O)([O-])OC[C@H]1O[C@@H](N2C=NC3=C2N=CN=C3N)[C@H](O)[C@@H]1OP(=O)([O-])[O-]

The same reaction in each source database:
- BiGG ECOAI61_3Z_m (Delta-3(Z)-Delta-2(E)-enoyl-CoA isomerase (6:1(3Z))): Trans-Hex-2-enoyl-CoA = (3Z)-hexenoyl-CoA
